OSBPL5 (oxysterol binding protein-like 5)
Signalling relations curated in SPIKE. Organism: Homo sapiens.

- Interacts with: MTTP [PMID 17474147]; ABL1 [PMID 17474147]